Caption: Proposed mechanism of the regulation of embryonic diapause in the roe deer. Endometrial E2 signaling is inhibited during embryonic diapause. The increase in the rate of proliferation in the embryo coincides with a decrease in microRNA let-7–driven gene expression in the embryos and a simultaneous increase in mTORC1 signaling. The increase in mTORC1 signaling is related to an increased expression of genes involved in the glycolytic and pentose phosphate pathway, the TCA cycle, and one carbon metabolism.
Paper: Amino acids activate mTORC1 to release roe deer embryos from decelerated proliferation during diapause. Vera A. van der Weijden, et al. Proc Natl Acad Sci U S A. 2021 Aug 31;118(35):e2100500118. PMC8536382, F6
Pathway figure: Amino acids activate mTORC1 to release roe deer embryos from decelerated proliferation during diapause
